# SUA1-SUMO1-UBA2 complex

Organism: Homo sapiens
Source: CORUM
Cell line: HeLa cells; expression in Sf-9 cells
Purification: far western blotting
Reference: PMID 9920803

Sua1p and hUba2p form a complex, and the complexed hUba2p binds SUMO-1.

Subunits (3):
- SUMO1 (small ubiquitin like modifier 1): Small ubiquitin-related modifier 1
- SAE1 (SUMO1 activating enzyme subunit 1): SUMO-activating enzyme subunit 1
- UBA2 (ubiquitin like modifier activating enzyme 2): SUMO-activating enzyme subunit 2

Functions: protein sumoylation; protein desumoylation
